Organism: Homo sapiens
Source: CORUM
Cell line: muscle
Purification: coimmunoprecipitation
Reference: PMID 11884516

Subunits (3):
- CD151 (CD151 molecule (Raph blood group)): CD151 antigen
- ITGA7 (integrin subunit alpha 7): Integrin alpha-7
- ITGB1 (integrin subunit beta 1): Integrin beta-1

Complex: ITGA7-ITGB1-CD151 complex
The expression of alpha7-beta1 in K562 cells results in increased levels of CD151 at its surface.
Synonyms: integrin complex
Functions: protein binding; cell adhesion
